# ELOVL5
Organism: Homo sapiens
Identifier: Q9NYP7
Protein name: Very long chain fatty acid elongase 5

Regulation collected from pathway and interaction resources:
AR (Androgen receptor) regulates transcription of ELOVL5 [HTRIdb; PMID 20610535]
FOXO1 (Forkhead box protein O1) represses transcription of ELOVL5 [TFactS; PMID 16492665]
FOXP3 (Forkhead box protein P3) regulates transcription of ELOVL5 [HTRIdb; PMID 20554955]
NR1H3 (Oxysterols receptor LXR-alpha) induces transcription of ELOVL5 [ExTRI, GEREDB, NTNU.Curated; PMID 19136075]
SREBF1 (Sterol regulatory element-binding protein 1) induces transcription of ELOVL5 [ExTRI, GEREDB, NTNU.Curated, TFactS; PMID 19136075]

Intercellular roles and location: intracellular, transmembrane